Organism: Homo sapiens

Regulation collected from pathway and interaction resources:
- AR (Androgen receptor) regulates transcription of [this gene product] [HTRIdb; PMID 20610535]

Intercellular roles and location: intracellular, transmembrane

Target: MFSD1
Identifier: Q9H3U5
Protein name: Lysosomal dipeptide transporter MFSD1